NaNO3 (cpd23642) in ModelSEED biochemistry

Synonyms: Sodium nitrate; sodium nitrate

MetaCyc CPD-12921

Formed in:
- NaNO3 [inside] <=> NaNO3 [outside] (rxn39109)